Pathway figure: Schematic diagram illustrating the signal transduction pathway involved in ghrelin-induced enhancement of glutamate release
Paper: Ghrelin Increases Glutamate Release at the Perforant Path-Dentate Gyrus Granule Cell Synapses by Cross-activating Dopamine D1 Receptors. Chidiebele S. Oraegbuna, et al. J Cell Physiol. 2025 Dec;240(12). PMC13270459, F8
Automatic matches of the figure's words to Homo sapiens gene names (unchecked): GHSR, GNAS, GNAL, ADCY1, ADCY2, ADCY3, ADCY4, ADCY5, ADCY6, ADCY7, ADCY8, ADCY9, ADCY10, RAPGEF3, RAPGEF4, PIK3CA, PIK3CB, PIK3CD, PIK3CG, PIK3R3, PIK3R4, PIK3R5, PIK3R6, PIK3R1, PIK3R2, ATP8A2, CAMP

Caption: Interaction of ghrelin with GHSR cross-activating dopamine D1 receptors leading to the activation of Gαs which further stimulates adenylyl cyclase (AC) activity to increase the conversion of ATP to cAMP. Elevation of cAMP activates EPAC resulting in increased activity of PI3K. Increased function of PI3K enlarges the size of readily releasable pool and releasable probability to enhance glutamate release
